Pathway figure: Signaling circuit driving transformation and tumorigenesis
Paper: Unlocking Doors without Keys: Activation of Src by Truncated C-terminal Intracellular Receptor Tyrosine Kinases Lacking Tyrosine Kinase Activity. Belén Mezquita, et al. Cells. 2014 Mar;3(1):92-111. PMC3980740, F5
Automatic matches of the figure's words to Homo sapiens gene names (unchecked): SRC, NOTCH3, IL6, ZEB1, STAT3

Caption: Signaling circuit driving transformation and tumorigenesis. After Src activation, NF-κB is activated and IL6 is produced []. STAT3, a DNA-binding transcriptional activator that is phosphorylated in response to IL6, is an important mediator of cellular transformation. IL6 activates NF-κB and activation of NF-κB increases IL6 expression, resulting in a positive feedback loop. In addition to cell transformation, the activation of IL6 expression is important for induction and maintenance of cancer stem cells. IL6 regulates negatively the micro RNA family miR-200 and positively the Notch-3 transduction pathway. Both, downregulation of miR-200 and activation of Notch are important for induction of the epithelial-mesenchymal transition and for induction and maintenance of cancer stem cells.
